Complex: bZIP transcription factor complex, BATF3-CEBPE
Organism: Homo sapiens
Complex Portal accession: CPX-7099
Also called: BATF3-CEBPE transcription factor complex
Assembly: Heterodimer

Transcription factor complex which binds to a specific DNA consensus sequence to regulate transcription. The DNA recognition sequence depends on the composition of the bZIP dimer with the complex either binding to the preferred region of one of the partners or to a novel bZIP cognate site.

Properties: Dimerization is mediated by the basic leucine-zipper (bZIP) 60-80 amino acid domain, consisting of a highly conserved DNA binding basic region and a more diversified leucine zipper dimerization region. The latter domain adopts an alpha helical structure where leucine, or leucine-like, side chains line up on the same side of the helix and interact with the alpha helix of the leucine zipper of the other family member to enable dimer formation. DNA binding specificity appears to be linked to low-affinity binding sites which guide transcription factors to their cognate target sites.

Gene Ontology: regulation of transcription by RNA polymerase II (GO:0006357); nucleus (GO:0005634); RNA polymerase II transcription regulatory region sequence-specific DNA binding (GO:0000977); DNA-binding transcription factor activity, RNA polymerase II-specific (GO:0000981); RNA polymerase II transcription regulator complex (GO:0090575)

Components:
- CEBPE (CCAAT/enhancer-binding protein epsilon, UniProt Q15744), 1 copy
- BATF3 (Basic leucine zipper transcriptional factor ATF-like 3, UniProt Q9NR55), 1 copy

Evidence: physical interaction evidence used in manual assertion (ECO:0000353); intact:EBI-26586586
References: PMID 28186491, PMID 23661758